 Arabinose operon regulatory protein (Arabinose operon regulatory protein, araC, UniProt P0A9E0)

Organism: Escherichia coli K-12
Copies in the complex: 2

Reactions it takes part in:
 Arabinose operon regulatory protein =>  Arabinose operon regulatory protein
 Arabinose operon regulatory protein + Arabinose => AraC activator
 Arabinose operon regulatory protein + α-L-arabinopyranose => AraC-arabinose

Regulation:
 Arabinose operon regulatory protein inhibits (-) operator
Arabinose activates (+)  Arabinose operon regulatory protein
 Arabinose operon regulatory protein activates (+) AraC Binding Site

Function:
This protein controls the expression of at least six genes that are involved in the transport and catabolism of L-arabinose. It regulates initiation of transcription of the araBAD operon and it also controls its own synthesis. The L-arabinose operon displays both positive and negative regulation through AraC.